Organism: Haloquadratum walsbyi (strain DSM 16790 / HBSQ001)

Sub-pathway: sn-glycerol 3-phosphate from glycerol
Step 1 of 1: Glycerol kinase, gene glpK (HQ_1733A), UniProt Q18JE8, EC 2.7.1.30
  glycerol + ATP = sn-glycerol 3-phosphate + ADP + H(+) [RHEA:21644]
  Function: Key enzyme in the regulation of glycerol uptake and metabolism. Catalyzes the phosphorylation of glycerol to yield sn-glycerol 3-phosphate.
  Evidence for the pathway: by sequence model

Pathway: glycerol degradation via glycerol kinase pathway (polyol metabolism) in Haloquadratum walsbyi (strain DSM 16790 / HBSQ001).
